Galegine
KEGG compound C08303

Properties:
- Formula: C6H13N3
- Exact mass: 127.1109
- Mol weight: 127.19

Classification:
- Phytochemical compounds > Amino acid related compounds > Others > Amines

Cross-references:
- CAS: 543-83-9
- PubChem: 10501
- KNApSAcK: C00001410
- NIKKAJI: J78.499K
